HDAC1-associated protein complex

Organism: Homo sapiens

Subunits:
Lysine-specific histone demethylase 1A (KDM1A, UniProt O60341), EC 1.-.-.-. Histone demethylase that demethylates both 'Lys-4' (H3K4me) and 'Lys-9' (H3K9me) of histone H3, thereby acting as a coactivator or a corepressor, depending on the context. Acts by oxidizing the substrate by FAD to generate the corresponding imine that is subsequently hydrolyzed. Acts as a corepressor by mediating demethylation of H3K4me, a specific tag for epigenetic transcriptional activation. Demethylates both mono- (H3K4me1) and di-methylated (H3K4me2) H3K4me. May play a role in the repression of neuronal genes. Alone, it is unable to demethylate H3K4me on nucleosomes and requires the presence of RCOR1/CoREST to achieve such activity. Also acts as a coactivator of androgen receptor (ANDR)-dependent transcription, by being recruited to ANDR target genes and mediating demethylation of H3K9me, a specific tag for epigenetic transcriptional repression. The presence of PRKCB in ANDR-containing complexes, which mediates phosphorylation of 'Thr- 6' of histone H3 (H3T6ph), a specific tag that prevents demethylation H3K4me, prevents H3K4me demethylase activity of KDM1A. Demethylates di-methylated 'Lys-370' of p53/TP53 which prevents interaction of p53/TP53 with TP53BP1 and represses p53/TP53-mediated transcriptional activation. Demethylates and stabilizes the DNA methylase DNMT1. Required for gastrulation during embryogenesis
Chromodomain-helicase-DNA-binding protein 3 (CHD3, UniProt Q12873), EC 3.6.4.12. Component of the histone deacetylase NuRD complex which participates in the remodeling of chromatin by deacetylating histones. Required for anchoring centrosomal pericentrin in both interphase and mitosis, for spindle organization and centrosome integrity.
Histone deacetylase 1 (HDAC1, UniProt Q13547), EC 3.5.1.98. Responsible for the deacetylation of lysine residues on the N-terminal part of the core histones (H2A, H2B, H3 and H4). Histone deacetylation gives a tag for epigenetic repression and plays an important role in transcriptional regulation, cell cycle progression and developmental events. Histone deacetylases act via the formation of large multiprotein complexes. Deacetylates SP proteins, SP1 and SP3, and regulates their function. Component of the BRG1-RB1-HDAC1 complex, which negatively regulates the CREST-mediated transcription in resting neurons. Upon calcium stimulation, HDAC1 is released from the complex and CREBBP is recruited, which facilitates transcriptional activation. Deacetylates TSHZ3 and regulates its transcriptional repressor activity. Deacetylates 'Lys-310' in RELA and thereby inhibits the transcriptional activity of NF-kappa-B. Deacetylates NR1D2 and abrogates the effect of KAT5-mediated relieving of NR1D2 transcription repression activity. Component of a RCOR/GFI/KDM1A/HDAC complex that suppresses, via histone deacetylase (HDAC) recruitment, a number of genes implicated in multilineage blood cell development. Involved in CIART-mediated transcriptional repression of the circadian transcriptional activator: CLOCK-ARNTL/BMAL1 heterodimer. Required for the transcriptional repression of circadian target genes, such as PER1, mediated by the large PER complex or CRY1 through histone deacetylation.
Methyl-CpG-binding domain protein 2 (MBD2, UniProt Q9UBB5). Binds CpG islands in promoters where the DNA is methylated at position 5 of cytosine within CpG dinucleotides. Binds hemi-methylated DNA as well. Recruits histone deacetylases and DNA methyltransferases. Acts as transcriptional repressor and plays a role in gene silencing. Isoform 1 may enhance the activation of some unmethylated cAMP-responsive promoters. Reports about DNA demethylase activity of isoform 2 are contradictory
Methyl-CpG-binding domain protein 3 (MBD3, UniProt O95983). Acts as transcriptional repressor and plays a role in gene silencing. Does not bind to DNA by itself (PubMed:12124384). Binds to DNA with a preference for sites containing methylated CpG dinucleotides (in vitro). Binds to a lesser degree DNA containing unmethylated CpG dinucleotides (PubMed:24307175). Recruits histone deacetylases and DNA methyltransferases.
Metastasis-associated protein MTA2 (MTA2, UniProt O94776). May be involved in the regulation of gene expression as repressor and activator. The repression might be related to covalent modification of histone proteins.
Histone-binding protein RBBP4 (RBBP4, UniProt Q09028). Core histone-binding subunit that may target chromatin assembly factors, chromatin remodeling factors and histone deacetylases to their histone substrates in a manner that is regulated by nucleosomal DNA. Component of several complexes which regulate chromatin metabolism. These include the chromatin assembly factor 1 (CAF-1) complex, which is required for chromatin assembly following DNA replication and DNA repair; the core histone deacetylase (HDAC) complex, which promotes histone deacetylation and consequent transcriptional repression; the nucleosome remodeling and histone deacetylase complex (the NuRD complex), which promotes transcriptional repression by histone deacetylation and nucleosome remodeling; the PRC2/EED-EZH2 complex, which promotes repression of homeotic genes during development; and the NURF (nucleosome remodeling factor) complex.
Histone-binding protein RBBP7 (RBBP7, UniProt Q16576). Core histone-binding subunit that may target chromatin remodeling factors, histone acetyltransferases and histone deacetylases to their histone substrates in a manner that is regulated by nucleosomal DNA. Component of several complexes which regulate chromatin metabolism. These include the type B histone acetyltransferase (HAT) complex, which is required for chromatin assembly following DNA replication; the core histone deacetylase (HDAC) complex, which promotes histone deacetylation and consequent transcriptional repression; the nucleosome remodeling and histone deacetylase complex (the NuRD complex), which promotes transcriptional repression by histone deacetylation and nucleosome remodeling; and the PRC2/EED-EZH2 complex, which promotes repression of homeotic genes during development; and the NURF (nucleosome remodeling factor) complex.
REST corepressor 1 (RCOR1, UniProt Q9UKL0). Essential component of the BHC complex, a corepressor complex that represses transcription of neuron-specific genes in non-neuronal cells. The BHC complex is recruited at RE1/NRSE sites by REST and acts by deacetylating and demethylating specific sites on histones, thereby acting as a chromatin modifier. In the BHC complex, it serves as a molecular beacon for the recruitment of molecular machinery, including MeCP2 and SUV39H1, that imposes silencing across a chromosomal interval. Plays a central role in demethylation of Lys-4 of histone H3 by promoting demethylase activity of KDM1A on core histones and nucleosomal substrates. It also protects KDM1A from the proteasome. Component of a RCOR/GFI/KDM1A/HDAC complex that suppresses, via histone deacetylase (HDAC) recruitment, a number of genes implicated in multilineage blood cell development and controls hematopoietic differentiation.